1,2-diacyl-sn-glycero-3-phospho-(N-acyl)-serine

SwissLipids class SLM:000782277.
Parent class: Glycerophosphoserines
Formula: C9H9NO11PR3
SMILES: C([C@H](NC(*)=O)C([O-])=O)OP(=O)([O-])OC[C@H](OC(*)=O)COC(=O)*
ChEBI: CHEBI:157757
Lipid structures in the class: 1